# MAP4K3 (mitogen-activated protein kinase kinase kinase kinase 3)

Organism: Homo sapiens
Source: PhosphoSitePlus kinase-substrate dataset
Notation: residue and position, then seven residues on each side, with modifiable residues in lower case

Substrates (6):
- IQGAP1 (IQ motif containing GTPase activating protein 1): S480 NTVWKQLsSSVTGLT (in vivo and in vitro)
- TFEB (transcription factor EB): S3 _____MAsRIGLrMQ (in vitro)
- PRKCQ (protein kinase C theta): T538 LGDAktNtFCGtPDy in Pkinase (in vivo and in vitro)
- IKBKB (inhibitor of nuclear factor kappa B kinase subunit beta): S733 TVREQDQsFtALDWs in IKKbetaNEMObind (in vivo and in vitro)
- MAP4K3 (mitogen-activated protein kinase kinase kinase kinase 3): S170 AtIAkRKsFIGTPYW in Pkinase (in vivo and in vitro)
- ACE2 (angiotensin converting enzyme 2): S783 sGENPyAsIDIsKGE (in vivo and in vitro); S776 KkkNkARsGENPyAs (in vivo and in vitro)
